Fgd1 (MGI:MGI:104566)
Organism: Mus musculus
Type: Gene Ontology causal activity model

Annotated activities:
- Fgd1 acts causally upstream of or within cytoskeleton organization [direct assay: PMID 12913069]
- Fgd1 has protein binding; input Cttn [physical interaction: PMID 12913069]
- Fgd1 has protein binding; input Ccpg1 [physical interaction: PMID 17000758]
- Fgd1 has protein binding; input Dbnl [physical interaction: PMID 12913069]
Other statements:
- Fgd1 (located in Golgi apparatus) [direct assay: PMID 12913069]
- Fgd1 (located in cytoplasm) [direct assay: PMID 12913069]
- Fgd1 (located in lamellipodium) [direct assay: PMID 12913069]
- Fgd1 (located in ruffle) [direct assay: PMID 12913069]